SLC66A2 (Homo sapiens): relations recorded in Comparative Toxicogenomics Database

SLC66A2 is affected by 2,3,7,8-tetrachlorodibenzodioxine [PMID 18343893, 21570461, 22298810]; FR900359 [PMID 37730182]; aflatoxin B1 [PMID 27153756, 33354967]; all-trans-retinoic acid [PMID 33167477]; benzo[a]pyrene [PMID 30157460, 32234424]; butanal [PMID 26079696]; carbamazepine [PMID 25979313]; cyclosporin A [PMID 20106945, 25562108]; urethane [PMID 28818685]; valproic acid [PMID 29154799].